Text mining of the figure suggests these Homo sapiens genes: MYD88, MAVS, IRF3

Caption: Schematic overview of PRRs involved in the sensing of viral infections in IECs. All TLRs share a common structure and signal through adaptor proteins. The elicited signaling pathway depends on the combination of TLRs and PAMPs. TLR2 and 4 recognize viruses at the cell surface, while TLR3 recognizes double-stranded (ds)RNA and TLR7 and 8 recognize single-stranded (ss)RNA, and TLR9 recognizes DNA with Unmethylated cytosine–guanine dinucleotide (CpG) motifs in the endosomes. Although it is not fully understood why, TLR3, TLR7, and TLR9 may occur both in the cell membrane and intracellularly []. TLRs may, in addition to apical and endosomal, include basolateral and basal cell membrane expression. All TLRs, except TLR3, utilize myeloid differentiation factor 88 (MyD88) as an adapter to recruit the signaling pathways leading to the activation of the transcription factors NF-kB, and in some cases interferon regulatory factor (IRF) 7, resulting in the production of pro-inflammatory cytokines and type I IFN. TLR3, on the other hand, utilizes the TIR domain-containing adaptor protein inducing interferon β (TRIF) to activate nuclear factor kappa-light-chain-enhancer of activated B cells (NF-kB) and IRF3 and can trigger the induction of pro-inflammatory cytokines and type I interferon β. The cytosolic receptors retinoic acid-inducible gene I (RIG-I) and melanoma differentiation-associated gene 5 (MDA5) detect viral-mediated dsRNA or ssRNA structures, respectively. They signal through the adaptor protein mitochondrial antiviral signaling (MAVS), eventually activating NF-kB or IRF3. NLRs are cytosolic PRR sensors that upon the recognition of PAMPs or DAMPs oligomerize into large macromolecular scaffolds called inflammasomes, which promote the maturation and secretion of interleukin (IL)-1β and IL-18. Illustration created by MDH using Biorender.com. https://biorender.com/ (accessed 30 August 2021).
Paper: Host–Viral Interactions in the Pathogenesis of Ulcerative Colitis. Torunn Bruland, et al. Int J Mol Sci. 2021 Oct;22(19):10851. PMC8509287, F2
Pathway figure: Host–Viral Interactions in the Pathogenesis of Ulcerative Colitis
